Relations of Homo sapiens TRPS1 in Comparative Toxicogenomics Database, through Pathway Commons
This database curates links between chemicals and genes. Its gene-to-gene pairs are inferred by rule, often only because both genes are linked to the same chemical, so the cited papers may not show a direct effect.

TRPS1 has its expression controlled by NOG [PMID 27188386].
TRPS1 has its state changed by AQP7 [PMID 11972053, 32406909]; AQP9 [PMID 11972053, 19341753, 32406909]; AS3MT [PMID 28537708, 32406909]; CTSL [PMID 23968587, 32406909]; GSTO1 [PMID 16930657, 32406909]; PNP [PMID 12928150, 19248796, 32406909]; SLCO1B1 [PMID 16479312, 32406909].
TRPS1 is affected by 17beta-hydroxy-17-methylestra-4,9,11-trien-3-one [PMID 19759027]; FR900359 [PMID 37730182]; N(alpha)-methyl-L-tryptophan [PMID 31054353]; aflatoxin B1 [PMID 27153756]; all-trans-retinoic acid [PMID 20488242, 21934132]; amphotericin B [PMID 28534445]; aristolochic acid A [PMID 33212167]; arsenite(3-) [PMID 32406909]; benzo[a]pyrene [PMID 20064835, 22316170, 27901495]; bisphenol A [PMID 29097150, 29275510, 35479511]; coumarin [PMID 35688186]; dexamethasone [PMID 25047013]; dorsomorphin [PMID 27188386]; entinostat [PMID 26272509, 27188386]; formaldehyde [PMID 20655997]; geraniol [PMID 27683099]; mercury dibromide [PMID 26272509, 27188386]; methylmercury chloride [PMID 28001369]; nickel atom [PMID 25583101]; panobinostat [PMID 26272509, 27188386]; phenylmercury acetate [PMID 26272509, 27188386]; sodium arsenite [PMID 22714537, 28589171]; sulforaphane [PMID 26833863]; sunitinib [PMID 31533062]; trichostatin A [PMID 24935251, 26272509, 27188386].
TRPS1 is affected by valproic acid [PMID 23179753, 24383497, 24935251, 25979313, 26272509, 27188386 and 1 more]; vorinostat [PMID 26272509, 27188386].
TRPS1 is in a complex with G3BP1.